MNXR197318: 23S rRNA (adenine(2085)-N(6))-dimethyltransferase

Reaction: S-adenosyl-L-homocysteine (MNXM1102167) + rRNA containing N6-methyladenine (MNXM5920) = (S)-S-adenosyl-L-methionine (MNXM1363766) + rRNA (MNXM95734)
Not balanced or not checked.
Compounds:
- S-adenosyl-L-homocysteine (MNXM1102167; chebi:57856), C14H20N6O5S, charge 0, SMILES NC1=NC=NC2=C1N=CN2[C@@H]1O[C@H](CSCC[C@H]([NH3+])C(=O)[O-])[C@@H](O)[C@H]1O
- rRNA containing N6-methyladenine (MNXM5920; keggC:C04154), C21H32N5O19P3*2, charge 0, SMILES [*][C@@H]1O[C@H](COP(=O)(O)O[C@H]2[C@@H](O)[C@H](N3C=NC4=C(NC)N=CN=C43)O[C@@H]2COP(=O)(O)O[C@H]2[C@@H](O)[C@H]([*])O[C@@H]2COP(=O)(O)O)[C@@H](O)[C@H]1O
- (S)-S-adenosyl-L-methionine (MNXM1363766; chebi:142094), C15H23N6O5S, charge 1, SMILES C[S@@+](CC[C@H]([NH3+])C(=O)[O-])C[C@H]1O[C@@H](N2C=NC3=C2N=CN=C3N)[C@H](O)[C@@H]1O
- rRNA (MNXM95734; keggC:C00240), C15H25O16P2*3, charge 0, SMILES [*][C@@H]1O[C@H](COP(=O)(O)O[C@H]2[C@@H](O)[C@H]([*])O[C@@H]2COP(=O)(O)O[C@H]2[C@@H](O)[C@H]([*])O[C@@H]2CO)[C@@H](O)[C@H]1O
EC numbers: 2.1.1.184 (23S rRNA (adenine(2085)-N(6))-dimethyltransferase)

The same reaction in each source database:
- SABIO-RK 8885: S-Adenosyl-L-methionine + rRNA = S-Adenosyl-L-homocysteine + rRNA containing N6-methyladenine
